Pathway: biotin biosynthesis
Organism: Bacillus cereus (strain AH820)

Class: Cofactor biosynthesis

Member: Putative 8-amino-7-oxononanoate synthase, gene bioF (BCAH820_4141), UniProt B7JLX2, EC 2.3.1.47
  6-carboxyhexanoyl-[ACP] + L-alanine + H(+) = (8S)-8-amino-7-oxononanoate + holo-[ACP] + CO2 [RHEA:42288]
  Cofactors: pyridoxal 5'-phosphate

Sub-pathway: biotin from 7,8-diaminononanoate
Step 1 of 2: ATP-dependent dethiobiotin synthetase BioD, gene bioD (BCAH820_4142), UniProt B7JLX3, EC 6.3.3.3
  (7R,8S)-7,8-diammoniononanoate + CO2 + ATP = (4R,5S)-dethiobiotin + ADP + phosphate + 3 H(+) [RHEA:15805]
  Cofactors: Mg(2+)
  Location: Cytoplasm
  Function: Catalyzes a mechanistically unusual reaction, the ATP-dependent insertion of CO2 between the N7 and N8 nitrogen atoms of 7,8-diaminopelargonic acid (DAPA, also called 7,8-diammoniononanoate) to form a ureido ring.
  Evidence for the pathway: by sequence model
Step 2 of 2: Biotin synthase, gene bioB (BCAH820_4138), UniProt B7JLW9, EC 2.8.1.6
  (4R,5S)-dethiobiotin + (sulfur carrier)-SH + 2 reduced [2Fe-2S]-[ferredoxin] + 2 S-adenosyl-L-methionine = (sulfur carrier)-H + biotin + 2 5'-deoxyadenosine + 2 L-methionine + 2 oxidized [2Fe-2S]-[ferredoxin] [RHEA:22060]
  Cofactors: [4Fe-4S] cluster, [2Fe-2S] cluster
  Evidence for the pathway: by sequence model
